Osmoregulated periplasmic glucan (OPG) biosynthesis in Salmonella arizonae (strain ATCC BAA-731 / CDC346-86 / RSK2980)

Class: Glycan metabolism

Member: Phosphoglycerol transferase I, gene mdoB (SARI_03038), UniProt A9MRX7, EC 2.7.8.20
  a phosphatidylglycerol + a membrane-derived-oligosaccharide D-glucose = a 1,2-diacyl-sn-glycerol + a membrane-derived-oligosaccharide 6-(glycerophospho)-D-glucose.
  Location: Cell inner membrane; Multi-pass membrane protein
  Function: Transfers a phosphoglycerol residue from phosphatidylglycerol to the membrane-bound nascent glucan backbones.
  Evidence for the pathway: by sequence model
